Synthesis and characterization of biopolyurethane crosslinked with castor oil-based hyperbranched polyols as polymeric solid–solid phase change materials
PMC9420148
